IlvY regulon
Serratia proteamaculans 568, RegPrecise 3

Biological process: Branched-chain amino acid biosynthesis
Effector: 2-Acetolactate
Regulator family: LysR
Regulator locus tag: Spro_4752
Regulog: IlvY - Enterobacteriales
Regulator type: Transcription factor
Regulation mode: repressor (activator)
Size: 2 genes in 2 operons
Method: comparative genomics reconstruction; positions are relative to the first gene's start codon

Regulated operons:
Operon ilvY
  Site: GTTGCTTAAATTGATAT at -41 (score 4.6)
  ilvY (Spro_4752): transcriptional activator IlvY
Operon ilvC
  Site: ATATCAATTTAAGCAAC at -125 (score 4.6)
  ilvC (Spro_4751): ketol-acid reductoisomerase
